# P-protein (pheA, b2599, UniProt P0A9J8); also called Chorismate mutase, CM, Prephenate dehydratase, PDT

Organism: Escherichia coli K-12 MG1655
EC: 5.4.99.5, 4.2.1.51
Location: Cytoplasm
General function: Involved in chorismate mutase activity
Specific function: Chorismate = prephenate

## Metabolites
Carbon dioxide; Chorismate; Hydrogen ion; L-Phenylalanine; Phenylpyruvic acid; Prephenate; Water

## Gene Ontology
Component: cell part; cytoplasm; intracellular part
Function: carbon-oxygen lyase activity; catalytic activity; chorismate mutase activity; hydro-lyase activity; intramolecular transferase activity; isomerase activity; lyase activity; prephenate dehydratase activity
Process: aromatic amino acid family metabolic process; carboxylic acid metabolic process; cellular amino acid and derivative metabolic process; cellular amino acid metabolic process; cellular metabolic process; chorismate metabolic process; dicarboxylic acid metabolic process; L-phenylalanine biosynthetic process; L-phenylalanine metabolic process; metabolic process; organic acid metabolic process; oxoacid metabolic process

## References
PMID 9278503, PMID 2254312, PMID 16738553, PMID 6396419, PMID 9205837, PMID 9497350, PMID 360214